Regulated entity: GNMT
Type: protein
Organism: Homo sapiens
Identifier: Q14749
Protein name: Glycine N-methyltransferase

Curated causal relations that act on it:
1. PKA (protein family: PRKACA, PRKACG, PRKACB) acts, with unknown effect, on GNMT by phosphorylation at Ser10 (DSVYRTRsLGVAAEG).
  Evidence (PMID 12697024; in vitro): Activation of cAMP-dependent protein kinase by dibutyryl-cAMP, reported to cause GNMT phosphorylation under cell-free conditions, also had little effect on hepatocytic AdoMet and AdoHcy levels. Phosphorylation of GNMT would thus seem to play no role in regulation of the intracellular AdoMet/AdoHcy ratio, but could be involved in other GNMT functions, such as the binding of folates or aromatic hydrocarbons. The amino acid sequence surrounding Ser-10 (Val-Tyr-Arg-Thr-Arg-SerLeu-Gly-Val-Ala-Ala) could possibly qualify as a recognition site for AMPK as well as for PKA [32], the latter enzyme being capable of phosphorylating GNMT in intact hepatocytes (present study) as well as under cell-free conditions